MNXR159175: Transport of LeuSerTrp, Extracellular

Reaction: PMF [side 1] + Leu-Ser-Trp [side 1] = PMF [side 2] + Leu-Ser-Trp [side 2]
Mass and charge balanced. Transport between compartments.
Compounds:
- PMF (MNXM01; mnx:PMF), H, charge 1, SMILES [H+]
- Leu-Ser-Trp (MNXM744769; chebi:159514), C20H28N4O5, charge 0, SMILES CC(C)C[C@H](N)C(=O)N[C@@H](CO)C(=O)N[C@@H](CC1=CNC2=C1C=CC=C2)C(=O)O

The same reaction in each source database:
- BiGG LEUSERTRPt (Transport of LeuSerTrp, Extracellular): H+ [cytosol] + Leucyl-Seryl-Tryptophan [cytosol] = H+ [extracellular] + Leucyl-Seryl-Tryptophan [extracellular]
- VMH LEUSERTRPt: h [extracellular] + Leucyl-Seryl-Tryptophan [extracellular] => h [cytosol] + Leucyl-Seryl-Tryptophan [cytosol]
